Organism: Arabidopsis thaliana
EC: 4.3.1.17; 4.3.1.18; 5.1.1.18

## Function
Catalyzes the synthesis of D-serine from L-serine. Has dehydratase activity towards both L-serine and D-serine. Displays high substrate specificity for L-serine, whereas L-alanine, L-arginine, and L-glutamine were poor substrates.

## Reactions catalysed
L-Serine => D-Serine
D-Serine => Hydrogen Ion + Water + 2-aminoprop-2-enoate

Enzyme or complex: Serine racemase (SR, UniProt Q2PGG3)